EC 3.4.13.9: Xaa-Pro dipeptidase (BRENDA) (part 2 of 7)
Reaction: hydrolysis of Xaa-/-Pro dipeptides; also acts on aminoacyl-hydroxyproline analogs. No action on Pro-Pro
Activators (+) in Homo sapiens: D,L-ethionine (enhances the activity of isozyme prolidase I, D,L-ethionine strongly enhances the activity of isozyme prolidase II compared with L-ethionine) [Uramatsu 2009]; D,L-homocysteine (enhances the activity of isozyme prolidase I at low concentration) [Uramatsu 2009]; D,L-homocysteine (weakly enhances the activity of isozyme prolidase II) [Uramatsu 2009]; D,L-methionine (slightly enhances the activity of isozyme prolidase I at low concentration) [Uramatsu 2009]; D,L-methionine (the activity of isozyme prolidase II against L-Met-L-Pro is enhanced by D,L-methionine) [Uramatsu 2009]; D-ethionine (enhances the activity of isozymes prolidase I and II) [Uramatsu 2009]; D-methionine (the activity of isozyme prolidase I against Gly-L-Pro is strongly enhanced by D-methionine) [Uramatsu 2009]; D-methionine (the activity of isozyme prolidase II against L-Met-L-Pro is enhanced by D-methionine) [Uramatsu 2009]; L-ethionine (enhances the activity of isozyme prolidase I) [Uramatsu 2009]; L-methionine (slightly enhances the activity of isozyme prolidase I at low concentration) [Uramatsu 2009]; L-methionine (the activity of isozyme prolidase II against L-Met-L-Pro is enhanced by L-methionine) [Uramatsu 2009]; N-acetyl-L-methionine has no effect on activity of isozymes prolidase I and prolidase II [Uramatsu 2009]; Colchicine (colchicine enhances PLD activity for Gly-L-Pro and L-Leu-L-Pro, the highest enhancement of PLD on Gly-L-Pro is 141% at 0.01 mM) [Zhou 2008]; N-[N'-(2-bromoethyl)-N'-nitrosocarbamoyl]-L-proline (significantly increases MCF-7 cells prolidase activity, when used at 0.05-0.25 mM concentrations) [Bielawski 2008]; N-[N'-(2-chloroethyl)-N'-nitrosocarbamoyl]-L-proline (significantly increases MCF-7 cells prolidase activity, when used at 0.05-0.25 mM concentrations) [Bielawski 2008]; N-[N'-(3-chloropropyl)-N'-nitrosocarbamoyl]-L-proline (significantly increases MCF-7 cells prolidase activity, when used at 0.05-0.25 mM concentrations) [Bielawski 2008]; N-[N'-(4-bromophenyl)-N'-nitrosocarbamoyl]-L-proline (significantly increases MCF-7 cells prolidase activity, when used at 0.05-0.25 mM concentrations) [Bielawski 2008]; increased enzyme activity in patients with casculogenic erectile dysfunction, highest enzyme activity in patients with arterial insufficiency [Savas 2010]
Inhibitors (-) in Homo sapiens: p-chloromercuribenzoate [Endo 1989]; p-hydroxymercuribenzoate [Butterworth 1985]; L-valinyl-D-boroproline [Chiravuri 1999]; daunorubicin (a cytotoxic anthracycline, inhibits the enzyme and collagen biosynthesis, inhibition mechanism might act via chelating of essential Mn2+ ions, more effective than doxorubicin, also inhibits DNA synthesis) [Muszynska 2001]; doxorubicin (a cytotoxic anthracycline, inhibits the enzyme and collagen biosynthesis, inhibition mechanism might act via chelating of essential Mn2+ ions, less effective than daunorubicin, also inhibits DNA synthesis) [Muszynska 2001]; doxycyclin (induces down-regulation of the enzyme as a post-translational event) [Karna 2001]; 2-mercaptoethanol (1 mM, 55% residual activity) [Wang 2005]; Cu2+ (strong) [Wang 2005]; EDTA (1 mM, 70% residual activity) [Wang 2005]; Zn2+ (strong) [Wang 2005]; N-Benzyloxycarbonyl-L-proline (90% inhibition after incubation of cell extracts at a 1:1 ratio of inhibitor to substrate Gly-L-Pro. Long-term incubation of fibroblasts with inhibitor causes mitochondria depolarization and increased cellular death) [Lupi 2005]; L-isoleucine (inhibitory to enzyme isoform prolidase I, activating isoform prolidase II) [Liu 2005]; L-leucine (inhibitory to enzyme isoform prolidase I, activating isoform prolidase II) [Liu 2005]; L-valine (inhibitory to enzyme isoform prolidase I, activating isoform prolidase II) [Liu 2005]; echistatin (treatment of cells results in inhibition of collagen production and enzyme activity and expression) [Surazynski 2005b]; DL-Ethionine (activates at concentrations of 1-50 mM, overview) [Uramatsu 2007]; DL-homocysteine (slightly activates at concentrations of 1-20 mM, inhibitory at over 30 mM, overview) [Uramatsu 2007]; DL-homocysteine thiolactone (activates at concentrations of 1-30 mM, inhibitory at over 50 mM, overview) [Uramatsu 2007]; DL-methionine (activates at concentrations of 1-30 mM, inhibitory at over 50 mM, overview) [Uramatsu 2007]; effects of sulfated amino acids on enzyme-deficient erythrocytes, overview [Uramatsu 2007]; NiCl2 [Lupi 2008]; N-Benzyloxycarbonyl-L-proline (50% inhibition at 5 mM) [Son 2007]; melanin (30% inhibition at 0.1 mg/ml, reverses inhibition of prolidase by netilmicin) [Buszman 2006]; netilmicin (80% inhibition at 0.01 mM, reversible by melanin) [Buszman 2006]; paracetamol (mechanism of PLD inhibition by paracetamol is noncompetitive inhibition) [Yuan 2006]; Phenacetin [Yuan 2006]; sodium salicylate [Yuan 2006]
Inhibitors (-) in Homo sapiens: N-Benzyloxycarbonyl-L-proline [Lupi 2006]; N-Benzyloxycarbonyl-L-proline competitive, 60-83% inhibition levels of the enzyme from different cancer cell lines, overview [Mittal 2007]; D,L-homocysteine (inhibits the activity at 50 mM) [Uramatsu 2009]; D,L-homocysteine-thiolactone (inhibits the activities of isozymes prolidase I and II in a concentration-dependent manner) [Uramatsu 2009]; Colchicine (colchicine has a slight inhibiting effect on prolidase activity for L-Val-L-Pro, the activity reaches its highest inhibition percentage of 59% at 2.0 mM) [Zhou 2008]; carmustine does not inhibit MCF-7 cells prolidase activity [Bielawski 2008]; betulinic acid (i.e. 3beta-hdroxy-lup-20(29)-en-28-oic acid, inhibits the enzyme and is involved in anti-angiogenesis due to further inhibition of expression and decrease in expressions of alpha1 and alpha2 integrins, hypoxia-inducible factor 1, HIF-1, and vascular endothelial cell growth factor, detailed overview) [Karna 2010]
IC50 in Homo sapiens: 0.005 mM for netilmicin [Buszman 2006]
KM in Homo sapiens: 1.3 mM for Leu-Pro [Richter 1989, Butterworth 1985]; 6 mM for Ala-Pro [Richter 1989]; 6 mM for Phe-Pro [Richter 1989]; 7.1 mM for Gly-Pro [Richter 1989]; 10.4 mM for Leu-Pro (human fibroplasts with prolidase deficiency) [Butterworth 1985]; 2.88-2.9 mM for Gly-Pro (prolidase I from normal human and mother of patient with prolidase deficiency) [Ohhashi 1990]; 3.2 mM for L-Pro-L-Val (pH 7.8, 37°C, presence of 20 mM glycine, enzyme from patient with enzyme deficiency) [Wang 2004a]; 4.2 mM for L-Pro-L-Met (pH 7.8, 37°C, presence of 20 mM glycine, enzyme from patient with enzyme deficiency) [Wang 2004a]; 5 mM for L-Pro-L-Met (pH 7.8, 37°C, presence of 0.1 mM MnCl2 plus 20 mM glycine, enzyme from patient with enzyme deficiency) [Wang 2004a]; 5.5 mM for L-Pro-L-Val (pH 7.8, 37°C, presence of 0.1 mM MnCl2 plus 20 mM glycine, enzyme from patient with enzyme deficiency) [Wang 2004a]; 6.8 mM for L-Pro-Gly (pH 7.8, 37°C, presence of 0.1 mM MnCl2 plus 20 mM glycine) [Wang 2004a]; 7.9 mM for L-Pro-L-Val (pH 7.8, 37°C, enzyme from patient with enzyme deficiency) [Wang 2004a]; 8.1 mM for L-Pro-L-Met (pH 7.8, 37°C, enzyme from patient with enzyme deficiency) [Wang 2004a]; 8.35 mM for L-Pro-L-Met (pH 7.8, 37°C, presence of 20 mM glycine) [Wang 2004a]; 8.6 mM for L-Pro-Gly (pH 7.8, 37°C, presence of 0.1 mM MnCl2 plus 20 mM glycine, enzyme from patient with enzyme deficiency) [Wang 2004a]; 9.7 mM for L-Pro-Gly (pH 7.8, 37°C, presence of 0.1 mM MnCl2, enzyme from patient with enzyme deficiency) [Wang 2004a]; 9.7 mM for L-Pro-L-Met (pH 7.8, 37°C, presence of 0.1 mM MnCl2, enzyme from patient with enzyme deficiency) [Wang 2004a]; 9.9 mM for L-Pro-L-Met (pH 7.8, 37°C, presence of 0.1 mM MnCl2 plus 20 mM glycine) [Wang 2004a]; 10.1 mM for L-Pro-L-Val (pH 7.8, 37°C, presence of 0.1 mM MnCl2, enzyme from patient with enzyme deficiency) [Wang 2004a]; 13.8 mM for L-Pro-Gly (pH 7.8, 37°C, presence of 0.1 mM MnCl2) [Wang 2004a]; 14.7 mM for L-Pro-L-Val (pH 7.8, 37°C, presence of 20 mM glycine) [Wang 2004a]; 15.1 mM for L-Pro-Gly (pH 7.8, 37°C, presence of 20 mM glycine) [Wang 2004a]; 16.7 mM for L-Pro-Gly (pH 7.8, 37°C, presence of 20 mM glycine, enzyme from patient with enzyme deficiency) [Wang 2004a]; 17.3 mM for L-Pro-L-Val (pH 7.8, 37°C, presence of 0.1 mM MnCl2 plus 20 mM glycine) [Wang 2004a]; 17.6 mM for L-Pro-L-Met (pH 7.8, 37°C) [Wang 2004a]; 18.2 mM for L-Pro-Gly (pH 7.8, 37°C, enzyme from patient with enzyme deficiency) [Wang 2004a]; 19.1 mM for L-Pro-L-Met (pH 7.8, 37°C, presence of 0.1 mM MnCl2) [Wang 2004a]
KM in Homo sapiens: 26 mM for L-Pro-L-Val (pH 7.8, 37°C) [Wang 2004a]; 26.9 mM for L-Pro-Gly (pH 7.8, 37°C) [Wang 2004a]; 28.6 mM for L-Pro-L-Val (pH 7.8, 37°C, presence of 0.1 mM MnCl2) [Wang 2004a]; 1.64 mM for Gly-L-Pro (pH 7.8, 37°C, presence of 20 mM glycine, prolidase I) [Liu 2005]; 2.3 mM for Gly-L-Pro (pH 7.8, 37°C, presence of 20 mM D-valine, prolidase I) [Liu 2005]; 2.59 mM for Gly-L-Pro (pH 7.8, 37°C, prolidase I) [Liu 2005]; 2.63 mM for Gly-L-Pro (pH 7.8, 37°C, presence of 20 mM L-valine, prolidase I) [Liu 2005]; 4.11 mM for L-Met-L-Pro (pH 7.8, 37°C, presence of 20 mM glycine, prolidase I) [Liu 2005]; 4.43 mM for L-Met-L-Pro (pH 7.8, 37°C, presence of 20 mM glycine, enzyme from patient with enzyme deficiency) [Liu 2005]; 4.65 mM for L-Met-L-Pro (pH 7.8, 37°C, presence of 20 mM D-valine, prolidase I) [Liu 2005]; 5.39 mM for L-Met-L-Pro (pH 7.8, 37°C, presence of 20 mM glycine, prolidase II) [Liu 2005]; 5.48 mM for L-Met-L-Pro (pH 7.8, 37°C, presence of 20 mM L-valine, enzyme from patient with enzyme deficiency) [Liu 2005]; 5.65 mM for L-Met-L-Pro (pH 7.8, 37°C, presence of 20 mM L-valine, prolidase II) [Liu 2005]; 6.16 mM for L-Met-L-Pro (pH 7.8, 37°C, presence of 20 mM D-valine, enzyme from patient with enzyme deficiency) [Liu 2005]; 6.33 mM for L-Met-L-Pro (pH 7.8, 37°C, presence of 20 mM D-valine, prolidase II) [Liu 2005]; 8.83 mM for L-Met-L-Pro (pH 7.8, 37°C, presence of 20 mM L-valine, prolidase I) [Liu 2005]; 9.2 mM for L-Met-L-Pro (pH 7.8, 37°C, prolidase I) [Liu 2005]; 9.65 mM for L-Met-L-Pro (pH 7.8, 37°C, prolidase II) [Liu 2005]; 9.89 mM for L-Met-L-Pro (pH 7.8, 37°C, enzyme from patient with enzyme deficiency) [Liu 2005]; kinetics and substrate specificity of wild-type and mutant enzymes, overview [Lee 2006]; 0.127 mM for Ala-Pro (pH 7.8, 37°C, recombinant His-tagged wild-type enzyme) [Lee 2006]; 1.495 mM for Ala-Pro (pH 7.8, 37°C, recombinant His-tagged mutant F822A) [Lee 2006]; 2.219 mM for Ala-Pro (pH 7.8, 37°C, recombinant His-tagged mutant V833A) [Lee 2006]; 2.397 mM for Ala-Pro (pH 7.8, 37°C, recombinant His-tagged mutant Y844A) [Lee 2006]; 2.72 mM for Ala-Pro (pH 7.8, 37°C, recombinant His-tagged mutant H859A) [Lee 2006]; kinetics [Yuan 2006]; 0.243 mM for L-Val-L-Pro (in the presence of 0.1 mM colchicine, 1.0 mM Mn2+, in 30 mM phosphate buffer (pH 7.5) 5.0 mM Ru(bpy)32+, at 37°C) [Zhou 2008]; 0.269 mM for L-Val-L-Pro (in the absence of colchicine, 1.0 mM Mn2+, in 30 mM phosphate buffer (pH 7.5) 5.0 mM Ru(bpy)32+, at 37°C) [Zhou 2008]
KM in Homo sapiens: 0.395 mM for L-Leu-L-Pro (in the presence of 0.1 mM colchicine, 1.0 mM Mn2+, in 30 mM phosphate buffer (pH 7.5) 5.0 mM Ru(bpy)32+, at 37°C) [Zhou 2008]; 0.628 mM for L-Leu-L-Pro (in the absence of colchicine, 1.0 mM Mn2+, in 30 mM phosphate buffer (pH 7.5) 5.0 mM Ru(bpy)32+, at 37°C) [Zhou 2008]; 2.13 mM for Gly-L-Pro (in the presence of 0.1 mM colchicine, 1.0 mM Mn2+, in 30 mM phosphate buffer (pH 7.5) 5.0 mM Ru(bpy)32+, at 37°C) [Zhou 2008]; 6.23 mM for Gly-L-Pro (in the absence of colchicine, 1.0 mM Mn2+, in 30 mM phosphate buffer (pH 7.5) 5.0 mM Ru(bpy)32+, at 37°C) [Zhou 2008]
kcat in Homo sapiens: 683 s-1 for Gly-Pro [Richter 1989]; 0.2 s-1 for Ala-Pro (pH 7.8, 37°C, recombinant His-tagged mutants F822A and Y844A) [Lee 2006]; 1 s-1 for Ala-Pro (pH 7.8, 37°C, recombinant His-tagged mutant V833A) [Lee 2006]; 8 s-1 for Ala-Pro (pH 7.8, 37°C, recombinant His-tagged mutant H859A) [Lee 2006]; 22 s-1 for Ala-Pro (pH 7.8, 37°C, recombinant His-tagged wild-type enzyme) [Lee 2006]
Specific activity in Homo sapiens: 2000 µmol/min/mg [Richter 1989]; 226.5 µmol/min/mg (cell lystae supernatant, pH 7.8, 37°C) [Wang 2004b]; 5.632 µmol/min/mg (37°C, pH 7.8, dipeptidase activity) [Wang 2005]; 21500 µmol/min/mg (pH 7.8, 37°C) [Wang 2006b]; serum prolidase is 952 U/l in patients with pleural tuberculosis [Ipcioglu 2008]; assay method development and evaluation, capillary electrophoresis with Ru(bpy)3 2+ electrochemiluminescence detection, overview [Yuan 2006]; cord blood prolidase activity is 41.4 U/l in term infants and 35.2 U/l in preterm infants [Citak Kurt 2008]; 10 µmol/min/mg (at 30°C, with organophosphorus compound substrate diisopropyl phosphorofluoridate, DFP) [Theriot 2009]; 13.3 µmol/min/mg (prolidase in presence of 10 mM Zn2+) [Besio 2010]; 158.3 µmol/min/mg (prolidase in presence of 10 mM Mn2+) [Besio 2010]; 1412 U/l in epithelial ovarian cancer compred to 1338 U/l in controls [Camuzcuoglu 2009]; 45.7 U/l for control group, 53.5 U/l for patients with erectile dysfunction [Savas 2010]; prolidase activity in correlation to aorta diameter, overview [Akcakoyun 2010]
Function in Homo sapiens: malfunction (prolidase deficiency is a rare autosomal recessive disorder that affects the connective tissue. Symptoms of prolidase deficiency include skin lesions, mental retardation and recurrent respiratory infections. Prolidase is linked to collagen metabolism and is associated with melanoma. Prolidase is essential for collagen breakdown and the lack of this enzyme results in serious skin abnormalities. While an increase in prolidase activity and a decrease in collagen in breast cancer tissue may cause increased cancer risk. Recombinant human prolidase is used for enzyme replacement therapy) [Theriot 2009]; metabolism (the enzyme is important in the collagen metabolism, overview) [Theriot 2009]; malfunction (prolidase deficiency is a rare, pan-ethnic, autosomal recessive disease with a broad phenotypic spectrum) [Falik-Zaccai 2010]; physiological function (prolidase is a marker of collagen turnover. The enzyme activity is higher in women with early pregnancy loss than in those without. Collagen turnover is increased in patients with early pregnancy loss and may be an etiopathological factor of this disease) [Vural 2011]; malfunction (misfunctioning causes prolidase deficiency, a recessive connective tissue disorder characterized by severe skin lesions, mental retardation and respiratory tract infections) [Besio 2010]; metabolism (prolidase plays an important role in collagen metabolism, matrix remodeling and cell growth. Additionally, the final step of collagen degradation in the extracellular matrix is mediated by prolidase) [Vural 2010]; physiological function (prolidase plays an important role in collagen metabolism, matrix remodeling and cell growth. Additionally, the final step of collagen degradation in the extracellular matrix is mediated by prolidase) [Vural 2010]; malfunction (decreased serum prolidase activity and increased oxidative stress are correlated in early pregnancy loss, overview) [Toy 2010]; malfunction (enzyme activity is increased in patients with nonalcoholic steatohepatitis, NASH, compared to controls, significant correlation between serum prolidase enzyme activity and fibrosis score in patients with NASH) [Horoz 2010]; malfunction (prolidase activity is significantly increased in patients with thalassemia major compared to the controls, relationship between prolidase activity and oxidative status in patients with thalassemia major, overview) [Cakmak 2010]; physiological function (prolidase is a specific imidodipeptidase involved in collagen degradation) [Cakmak 2010]
Function in Homo sapiens: malfunction (serum prolidase activity and oxidative stress are significantly associated with the presence of etal growth restriction, the correlation between serum prolidase activity and markers of oxidative stress are represented as increased serum total oxidative status level and decreased serum total antioxidant capacity and total free sulfhydryl levels, suggesting an association of collagen turnover and oxidative stress in vascular dysfunction, overview) [Toy 2009]; malfunction (prolidase may play a role in angiogenesis) [Karna 2010]; metabolism (prolidase catalyzes the final step of collagen degradation) [Karna 2010]; malfunction (enzyme activity is increased in aortic dilatation compared to controls) [Akcakoyun 2010]; metabolism (prolidase catalyzes the final step of collgane breakdown, releasing free proline for collagen recycling) [Akcakoyun 2010]; physiological function (prolidase activity may be a step-limiting factor in the regulation of collagen biosynthesis) [Akcakoyun 2010]
Localisation in Homo sapiens: cytosol [Karna 2001, Chiravuri 2000b, Surazynski 2001, Lupi 2008, Lupi 2006, Citak Kurt 2008, Yildiz 2008, Bielawski 2008, Camuzcuoglu 2009, Vural 2010, Savas 2010, Horoz 2010, Toy 2009, Akcakoyun 2010]; extracellular (secretion) [Chiravuri 2000a, Chiravuri 2000b]; intracellular [Chiravuri 2000a]; cytoplasmic vesicle (post-Golgi vesicular fraction) [Chiravuri 2000b]; subscellular localization in cells natively expressing the enzyme and in cells recombinantly expressing the enzyme [Chiravuri 2000b]; cytoplasm [Lee 2006]; intracellular (dipeptidase function) [Lupi 2008]; extracellular [Ipcioglu 2008]
Source tissue in Homo sapiens: erythrocyte [Myara 1989, Richter 1989, Liu 2005, Uramatsu 2007, Lupi 2008, Yuan 2006, Uramatsu 2009, Zhou 2008]; skin fibroblast [Butterworth 1985, Colonna 2008a]; JURKAT cell [Underwood 1999, Chiravuri 2000b]; kidney [Myara 1994, Lupi 2008]; erythrocyte (enzyme from a normal human, a human with prolidase deficiency and her mother) [Ohhashi 1990]; PBMC cell line [Chiravuri 1999]; prostate gland [Masuda 1994]; skin fibroblast (cell culture) [Muszynska 2001, Karna 2001, Surazynski 2001]; chondrocyte [Karna 2001, Karna 2008]; liver [Araki 2001, Wang 2004b, Wang 2005, Wang 2006b, Lupi 2008, Horoz 2010]; T-cell [Araki 2001]; cell culture [Surazynski 2001, Son 2007, Miltyk 2007]; vagina (vaginal fluid) [Cauci 2005]; serum [Verit 2006, Yildiz 2008, Kayadibi 2008, Cakmak 2009, Falik-Zaccai 2010, Toy 2010, Savas 2010, Akcakoyun 2010]; fibroblast [Lupi 2005, Lupi 2008, Son 2007, Buszman 2006, Lupi 2006, Miltyk 2007, Klar 2010]; fibroblast (derived from normal skin and teloid tissue) [Duong 2006]; skin (normal skin and teloid tissue) [Duong 2006]; erythrocyte (from healthy human and from patient with enzyme deficiency. Enzyme activity in normal human erythrocyte is strongly enhanced by Gly, L-Ala, L-Ser with MnCl2 and enhanced by D-Leu and D-Val. L-Val and L-Leu are strong inhibitors. Enzyme activity in a patient with enzyme deficiency is also enhanced by Gly, L-Ala, and L-Ser and by D-Leu and L-Val, L-Leu is inhibitory) [Liu 2004]; fibroblast (derived from skin) [Lupi 2004, Surazynski 2005b]; skin [Lupi 2004, Son 2007, Buszman 2006, Miltyk 2007]; leukocyte [Lupi 2008]; melanoma cell (higher expression of prolidase in tumor cells and particularly in melanoma cells) [Lupi 2008]; placenta [Lupi 2008, Vural 2010]; pleural fluid (from healthy individuals and from tuberculous pleurisy patients, 19.1fold elevated pleural fluid and serum prolidase enzyme activity in patients with tuberculosis pleurisy compared with non-tuberculosis pleurisy group) [Ipcioglu 2008]; serum (from healthy individuals and from tuberculous pleurisy patients, 19.1fold elevated pleural fluid and serum prolidase enzyme activity in patients with tuberculosis pleurisy compared with non-tuberculosis pleurisy group) [Ipcioglu 2008]; breast cancer cell (breast cancer tissue shows high enzyme activity, reduced collagen content and decreased expression of beta1-integrins) [Cechowska-Pasko 2006]; blood (cord blood) [Citak Kurt 2008]; prolidase is especially active in growing tissues [Citak Kurt 2008]
Source tissue in Homo sapiens: Caco-2 cell [Mittal 2007]; foreskin [Mittal 2007]; Hep-G2 cell [Mittal 2007]; MCF-7 cell [Mittal 2007, Bielawski 2008]; melanoma cell high enzyme expression level [Mittal 2007]; NCI-H522 cell [Mittal 2007]; SK-MEL-5 cell [Mittal 2007]; U-251 cell [Mittal 2007]; blood plasma (prolidase activity in blood plasma is about 6% as great as in erythrocytes) [Rabus 2008]; erythrocyte (high activity) [Rabus 2008]; intestinal mucosa (high activity) [Rabus 2008]; kidney (high activity) [Rabus 2008]; liver (low activity) [Rabus 2008]; breast cancer cell [Bielawski 2008]; MDA-MB-231 cell [Bielawski 2008]; breast [Theriot 2009]; breast cancer cell (increased prolidase activity in breast cancer tissue) [Theriot 2009]; connective tissue [Theriot 2009]; melanoma cell (high expression level) [Theriot 2009]; placenta (inverse relationship of serum and placental levels of prolidase activity) [Vural 2011]; serum (inverse relationship of serum and placental levels of prolidase activity) [Vural 2011]; epithelial ovarian cancer cell (prolidase activity is increased in ovarian cancer, overview) [Camuzcuoglu 2009]; ovary epithelium [Camuzcuoglu 2009]; amniotic fluid (from pregenancies with healthy fetusses and those with neural tube defect) [Vural 2010]; blood [Savas 2010, Cakmak 2010]; serum (enzyme activity is increased in patients with nonalcoholic steatohepatitis, NASH, compared to controls) [Horoz 2010]; serum (serum prolidase enzyme activity is significantly higher in patients with non-alcoholic steatohepatitis than controls) [Horoz 2010]; blood serum [Toy 2009]; uterine adenocarcinoma cell (Ishikawa cell line) [Karna 2010]; aorta (enzyme activity is increased in aortic dilatation compared to controls) [Akcakoyun 2010]
Post-translational modification in Homo sapiens: glycoprotein [Araki 2001, Chiravuri 2000a]; glycoprotein (5 kDa N-linked glycosyl residue, glycosylation is required for activity) [Chiravuri 2000b]; proteolytic modification (a 29 amino acid signal or propeptide is cleaved from the enzyme after synthesis) [Chiravuri 2000b]; phosphoprotein (phosphorylation at a tyrosine residue activates the enzyme) [Surazynski 2001]; glycoprotein (prolidase contains two putative site for N-glycosylation at N13 and N172, and one putative site for O-glycosylation at T458, about 0.5% of carbohydrate content) [Lupi 2008]; phosphoprotein (enzyme phosphorylation on serine/threonine residue activating the enzyme) [Lupi 2008]; phosphoprotein (four S109, S134, S198, S236, one T86, and two Y117, Y124 putative sites for phosphorylation, prolidase is both a phosphotyrosine and a phosphothreonine/serine enzyme, both phosphorylations, mediated respectively by Mapk pathway and NO/cGMP signaling, upregulate prolidase activity) [Lupi 2008]

References:
[Endo 1989] Endo, F.; Tanoue, A.; Nakai, H.; Hata, A.; Indo, Y.; Titani, K.; Matsuda, I. Primary structure and gene localization of human prolidase (1989), J. Biol. Chem., 264, 4476-4481.
[Myara 1989] Myara, I.; Moatti, N.; Lemonnier, A. Separation of two erythrocyte prolidase isoforms by fast protein liquid chromatography; application to prolidase deficiency (1989), J. Chromatogr., 493, 170-175.
[Richter 1989] Richter, A.M.; Lancaster, G.L.; Choy, F.Y.M.; Hechtman, P. Purification and characterization of activated human erythrocyte prolidase (1989), Biochem. Cell Biol., 67, 34-41.
[Butterworth 1985] Butterworth, J.; Priestman, D.A. Prolidases of human skin fibroblasts (1985), Biochem. Soc. Trans., 13, 237.
[Underwood 1999] Underwood, R.; Chiravuri, M.; Lee, H.; Schmitz, T.; Kabcenell, A.K.; Yardley, K.; Huber, B.T. Sequence, purification, and cloning of an intracellular serine protease, quiescent cell proline dipeptidase (1999), J. Biol. Chem., 274, 34053-34058.
[Myara 1994] Myara, I.; Cosson, C.; Moatti, N.; Lemonnier, A. Human kidney prolidase--purification, preincubation properties and immunological reactivity (1994), Int. J. Biochem., 26, 207-214.
[Ohhashi 1990] Ohhashi, T.; Ohno, t.; Arata, J.; Sugahara, K.; Kodama, H. Characterization of prolidase I and II from erythrocytes of a control, a patient with prolidase deficiency and her mother (1990), Clin. Chim. Acta, 187, 1-10.
[Chiravuri 1999] Chiravuri, M.; Schmitz, T.; Yardley, K.; Underwood, R.; Dayal, Y.; Huber, B.T. A novel apoptotic pathway in quiescent lymphocytes identified by inhibition of a post-proline cleaving aminodipeptidase: a candidate target protease, quiescent cell proline dipeptidase (1999), J. Immunol., 163, 3092-3099.
[Masuda 1994] Masuda, S.; Watanabe, H.; Morioka, M.; Fujita, Y.; Ageta, T.; Kodama, H. Characteristics of partially purified prolidase and prolinase from the human prostate (1994), Acta Med. Okayama, 48, 173-179.
[Muszynska 2001] Muszynska, A.; Wolczynski, S.; Palka, J. The mechanism for anthracycline-induced inhibition of collagen biosynthesis (2001), Eur. J. Pharmacol., 411, 17-25.
[Karna 2001] Karna, E.; Palka, J.; Wolczynski, S. Doxycycline-induced inhibition of prolidase activity in human skin fibroblasts and its involvement in impaired collagen biosynthesis (2001), Eur. J. Pharmacol., 430, 25-31.
[Araki 2001] Araki, H.; Li, Y.; Yamamoto, Y.; Haneda, M.; Nishi, K.; Kikkawa, R.; Ohkubo, I. Purification, molecular cloning, and immunohistochemical localization of dipeptidyl peptidase II from the rat kidney and its identity with quiescent cell proline dipeptidase (2001), J. Biochem., 129, 279-288.
[Chiravuri 2000a] Chiravuri, M.; Lee, H.; Mathieu, S.L.; Huber, B.T. Homodimerization via a leucine zipper motif is required for enzymatic activity of quiescent cell proline dipeptidase (2000), J. Biol. Chem., 275, 26994-26999.
[Chiravuri 2000b] Chiravuri, M.; Agarraberes, F.; Mathieu, S.L.; Lee, H.; Huber, B.T. Vesicular localization and characterization of a novel post-proline-cleaving aminodipeptidase, quiescent cell proline dipeptidase (2000), J. Immunol., 165, 5695-5702.
[Surazynski 2001] Surazynski, A.; Palka, J.; Wolczynski, S. Phosphorylation of prolidase increases the enzyme activity (2001), Mol. Cell. Biochem., 220, 95-101.
[Wang 2004a] Wang, W.; Liu, G.; Yamashita, K.; Manabe, M.; Kodama, H. Characteristics of prolinase against various iminodipeptides in erythrocyte lysates from a normal human and a patient with prolidase deficiency (2004), Clin. Chem. Lab. Med., 42, 1102-1108.
[Wang 2004b] Wang, S.H.; Liu, M.; Chi, M.G.; Wang, Q.D.; Sun, M.J. Production of human liver prolidase by Saccharomyces cerevisiae as host cells (2004), Acta Pharmacol. Sin., 25, 794-800.
[Cauci 2005] Cauci, S.; McGregor, J.; Thorsen, P.; Grove, J.; Guaschino, S. Combination of vaginal pH with vaginal sialidase and prolidase activities for prediction of low birth weight and preterm birth (2005), Am. J. Obstet. Gynecol., 192, 489-496.
[Verit 2006] Verit, F.F.; Geyikli, I.; Yazgan, P.; Celik, A. Correlations of serum prolidase activity between bone turnover markers and mineral density in postmenopausal osteoporosis (2006), Arch. Gynecol. Obstet., 274, 133-137.
[Wang 2005] Wang, S.H.; Zhi, Q.W.; Sun, M.J. Purification and characterization of recombinant human liver prolidase expressed in Saccharomyces cerevisiae (2005), Arch. Toxicol., 79, 253-259.
[Lupi 2005] Lupi, A.; Rossi, A.; Vaghi, P.; Gallanti, A.; Cetta, G.; Forlino, A. N-benzyloxycarbonyl-L-proline: An in vitro and in vivo inhibitor of prolidase (2005), Biochim. Biophys. Acta, 1744, 157-163.
[Duong 2006] Duong, H.S.; Zhang, Q.Z.; Le, A.D.; Kelly, A.P.; Kamdar, R.; Messadi, D.V. Elevated prolidase activity in keloids: correlation with type I collagen turnover (2006), Br. J. Dermatol., 154, 820-828.
[Liu 2005] Liu, G.; Nakayama, K.; Sagara, Y.; Awata, S.; Yamashita, K.; Manabe, M.; Kodama, H. Characterization of prolidase activity in erythrocytes from a patient with prolidase deficiency: comparison with prolidase I and II purified from normal human erythrocytes (2005), Clin. Biochem., 38, 625-631.
[Liu 2004] Liu, G.; Nakayama, K.; Awata, S.; Wang, W.; Yamashita, K.; Manabe, M.; Kodama, H. Effects of amino acids and its metabolites on prolidase activity against various iminodipeptides in erythrocytes from normal human and a patient with prolidase deficiency (2004), Clin. Chim. Acta, 350, 211-217.
[Lupi 2004] Lupi, A.; De Riso, A.; Torre, S.D.; Rossi, A.; Campari, E.; Vilarinho, L.; Cetta, G.; Forlino, A. Characterization of a new PEPD allele causing prolidase deficiency in two unrelated patients: natural-occurrent mutations as a tool to investigate structure-function relationship (2004), J. Hum. Genet., 49, 500-506.
[Surazynski 2005b] Surazynski, A.; Sienkiewicz, P.; Wolczynski, S.; Palka, J. Differential effects of echistatin and thrombin on collagen production and prolidase activity in human dermal fibroblasts and their possible implication in beta1-integrin-mediated signaling (2005), Pharm. Res., 51, 217-221.
[Wang 2006b] Wang, S.H.; Zhi, Q.W.; Sun, M.J. Dual activities of human prolidase (2006), Toxicol. In Vitro, 20, 71-77.
[Uramatsu 2007] Uramatsu, M.; Liu, G.; Uramatsu, S.; Zhang, M.; Wang, W.; Nakayama, K.; Manabe, M.; Kodama, H. Different effects of sulfur amino acids on prolidase and prolinase activity in normal and prolidase-deficient human erythrocytes (2007), Clin. Chim. Acta, 375, 129-135.
[Lee 2006] Lee, H.J.; Chen, Y.S.; Chou, C.Y.; Chien, C.H.; Lin, C.H.; Chang, G.G.; Chen, X. Investigation of the dimer interface and substrate specificity of prolyl dipeptidase DPP8 (2006), J. Biol. Chem., 281, 38653-38662.
[Lupi 2008] Lupi, A.; Tenni, R.; Rossi, A.; Cetta, G.; Forlino, A. Human prolidase and prolidase deficiency: an overview on the characterization of the enzyme involved in proline recycling and on the effects of its mutations (2008), Amino Acids, 35, 739-752.
[Son 2007] Son, E.D.; Choi, G.H.; Kim, H.; Lee, B.; Chang, I.S.; Hwang, J.S. Alpha-ketoglutarate stimulates procollagen production in cultured human dermal fibroblasts, and decreases UVB-induced wrinkle formation following topical application on the dorsal skin of hairless mice (2007), Biol. Pharm. Bull., 30, 1395-1399.
[Buszman 2006] Buszman, E.; Wrzesniok, D.; Surazynski, A.; Patka, J.; Moleda, K. Effect of melanin on netilmicin-induced inhibition of collagen biosynthesis in human skin fibroblasts (2006), Bioorg. Med. Chem., 14, 8155-8161.
[Ipcioglu 2008] Ipcioglu, O.M.; Ozcan, O.; Gultepe, M.; Deniz, O.; Akgul, E.O. Prolidase activity in serum and pleural fluids in patients with tuberculous pleural effussion (2008), Clin. Biochem., 41, 670-675.
[Yuan 2006] Yuan, J.; Wei, H.; Jin, W.; Yang, X.; Wang, E. Kinetic study of paracetamol on prolidase activity in erythrocytes by capillary electrophoresis with Ru(bpy)3 2+ electrochemiluminescence detection (2006), Electrophoresis, 27, 4047-4051.
[Lupi 2006] Lupi, A.; Della Torre, S.; Campari, E.; Tenni, R.; Cetta, G.; Rossi, A.; Forlino, A. Human recombinant prolidase from eukaryotic and prokaryotic sources. Expression, purification, characterization and long-term stability studies (2006), FEBS J., 273, 5466-5478.
[Cechowska-Pasko 2006] Cechowska-Pasko, M.; Palka, J.; Wojtukiewicz, M.Z. Enhanced prolidase activity and decreased collagen content in breast cancer tissue (2006), Int. J. Exp. Pathol., 87, 289-296.
[Miltyk 2007] Miltyk, W.; Karna, E.; Palka, J.A. Prolidase-independent mechanism of camptothecin-induced inhibition of collagen biosynthesis in cultured human skin fibroblasts (2007), J. Biochem., 141, 287-292.
[Karna 2008] Karna, E.; Miltyk, W.; Surazynski, A.; Patka, J.A. Protective effect of hyaluronic acid on interleukin-1-induced deregulation of beta1-integrin and insulin-like growth factor-I receptor signaling and collagen biosynthesis in cultured human chondrocytes (2008), Mol. Cell. Biochem., 308, 57-64.
[Citak Kurt 2008] Citak Kurt, A.N.; Ustundag, B.; Akarsu, S.; Kurt, A.; Yilmaz, E.; Ocal, C.; Aygun, A.D. Cord blood prolidase activity correlates with gestational age and birth weight (2008), Neonatology, 94, 110-112.
[Mittal 2007] Mittal, S.; Song, X.; Vig, B.S.; Amidon, G.L. Proline prodrug of melphalan targeted to prolidase, a prodrug activating enzyme overexpressed in melanoma (2007), Pharm. Res., 24, 1290-1298.
[Uramatsu 2009] Uramatsu, S.; Liu, G.; Yang, Q.; Uramatsu, M.; Chi, H.; Lu, J.; Yamashita, K.; Kodama, H. Characterization of prolidase I and II purified from normal human erythrocytes: comparison with prolidase in erythrocytes from a patient with prolidase deficiency (2009), Amino Acids, 37, 543-551.
[Rabus 2008] Rabus, M.; Demirbag, R.; Yildiz, A.; Tezcan, O.; Yilmaz, R.; Ocak, A.R.; Alp, M.; Erel, O.; Aksoy, N.; Yakut, C. Association of prolidase activity, oxidative parameters, and presence of atrial fibrillation in patients with mitral stenosis (2008), Arch. Med. Res., 39, 519-524.
[Yildiz 2008] Yildiz, A.; Demirbag, R.; Yilmaz, R.; Gur, M.; Altiparmak, I.H.; Akyol, S.; Aksoy, N.; Ocak, A.R.; Erel, O. The association of serum prolidase activity with the presence and severity of coronary artery disease (2008), Coron. Artery Dis., 19, 319-325.
[Kayadibi 2008] Kayadibi, H.; Gueltepe, M.; Yasar, B.; Ince, A.T.; Ozcan, O.; Ipcioglu, O.M.; Kurdas, O.O.; Bolat, B.; Benek, Y.Z.; Guveli, H.; Atalay, S.; Ozkara, S.; Keskin, O. Diagnostic value of serum prolidase enzyme activity to predict the liver histological lesions in non-alcoholic fatty liver disease: A surrogate marker to distinguish steatohepatitis from simple steatosis (2008), Digest. Dis. Sci., 54, 1764-1771.
[Colonna 2008a] Colonna, C.; Conti, B.; Perugini, P.; Pavanetto, F.; Modena, T.; Dorati, R.; Iadarola, P.; Genta, I. Ex vivo evaluation of prolidase loaded chitosan nanoparticles for the enzyme replacement therapy (2008), Eur. J. Pharm. Biopharm., 70, 58-65.
[Zhou 2008] Zhou, L.; Yuan, J.; Yin, J.; Wang, E. Kinetic study of prolidase activity in erythrocytes against different substrates using capillary electrophoresis with electrochemiluminescence detection (2008), J. Chromatogr. A, 1200, 255-259.
[Cakmak 2009] Cakmak, A.; Zeyrek, D.; Atas, A.; Celik, H.; Aksoy, N.; Erel, O. Serum prolidase activity and oxidative status in patients with bronchial asthma (2009), J. Clin. Lab. Anal., 23, 132-138.
[Bielawski 2008] Bielawski, K.; Bielawska, A.; S?odownik, T.; Bo?kun-Skornicka, U.; Muszy?ska, A. Proline-linked nitrosoureas as prolidase-convertible prodrugs in human breast cancer cells (2008), Pharmacol. Rep., 60, 171-182.
[Theriot 2009] Theriot, C.M.; Tove, S.R.; Grunden, A.M. Biotechnological applications of recombinant microbial prolidases (2009), Adv. Appl. Microbiol., 68, 99-132.
[Falik-Zaccai 2010] Falik-Zaccai, T.; Khayat, M.; Luder, A.; Frenkel, P.; Magen, D.; Brik, R.; Gershoni-Baruch, R.; Mandel, H. A broad spectrum of developmental delay in a large cohort of prolidase deficiency patients demonstrates marked interfamilial and intrafamilial phenotypic variability (2010), Am. J. Med. Genet. B Neuropsychiatr. Genet., 153, 46-56.
[Vural 2011] Vural, M.; Toy, H.; Camuzcuoglu, H.; Aksoy, N. Comparison of prolidase enzyme activities of maternal serum and placental tissue in patients with early pregnancy failure (2011), Arch. Gynecol. Obstet., 283, 953-958.
[Besio 2010] Besio, R.; Alleva, S.; Forlino, A.; Lupi, A.; Meneghini, C.; Minicozzi, V.; Profumo, A.; Stellato, F.; Tenni, R.; Morante, S. Identifying the structure of the active sites of human recombinant prolidase (2010), Eur. Biophys. J., 39, 935-945.
[Camuzcuoglu 2009] Camuzcuoglu, H.; Arioz, D.T.; Toy, H.; Kurt, S.; Celik, H.; Aksoy, N. Assessment of preoperative serum prolidase activity in epithelial ovarian cancer (2009), Eur. J. Obstet. Gynecol. Reprod. Biol., 147, 97-100.
[Klar 2010] Klar, A.; Navon-Elkan, P.; Rubinow, A.; Branski, D.; Hurvitz, H.; Christensen, E.; Khayat, M.; Falik-Zaccai, T.C. Prolidase deficiency: it looks like systemic lupus erythematosus but it is not (2010), Eur. J. Pediatr., 169, 727-732.
[Vural 2010] Vural, M.; Camuzcuoglu, H.; Toy, H.; Aksoy, N. Amniotic fluid prolidase activity and oxidative status in neural tube defects (2010), Fetal. Diagn. Ther., 28, 34-39.
[Toy 2010] Toy, H.; Camuzcuoglu, H.; Camuzcuoglu, A.; Celik, H.; Aksoy, N. Decreased serum prolidase activity and increased oxidative stress in early pregnancy loss (2010), Gynecol. Obstet. Invest., 69, 122-127.
[Savas 2010] Savas, M.; Yeni, E.; Celik, H.; Ciftci, H.; Utangac, M.; Oncel, H.; Altunkol, A.; Verit, A. The association of serum prolidase activity and erectile dysfunction (2010), J. Androl., 31, 146-154.
[Horoz 2010] Horoz, M.; Aslan, M.; Bolukbas, F.F.; Bolukbas, C.; Nazligul, Y.; Celik, H.; Aksoy, N. Serum prolidase enzyme activity and its relation to histopathological findings in patients with non-alcoholic steatohepatitis (2010), J. Clin. Lab. Anal., 24, 207-211.
[Cakmak 2010] Cakmak, A.; Soker, M.; Koc, A.; Aksoy, N. Prolidase activity and oxidative status in patients with thalassemia major (2010), J. Clin. Lab. Anal., 24, 6-11.
[Toy 2009] Toy, H.; Camuzcuoglu, H.; Arioz, D.T.; Kurt, S.; Celik, H.; Aksoy, N. Serum prolidase activity and oxidative stress markers in pregnancies with intrauterine growth restricted infants (2009), J. Obstet. Gynaecol. Res., 35, 1047-1053.
[Karna 2010] Karna, E.; Szoka, L.; Palka, J.A. Betulinic acid inhibits the expression of hypoxia-inducible factor 1alpha and vascular endothelial growth factor in human endometrial adenocarcinoma cells (2010), Mol. Cell. Biochem., 340, 15-20.
[Akcakoyun 2010] Akcakoyun, M.; Pala, S.; Esen, O.; Acar, G.; Kargin, R.; Emiroglu, Y.; Tigen, K.; Ozcan, O.; Ipcioglu, O.M.; Esen, A.M. Dilatation of the ascending aorta is associated with low serum prolidase activity (2010), Tohoku J. Exp. Med., 220, 273-277.